Relations of Homo sapiens EPHB4 in Comparative Toxicogenomics Database, through Pathway Commons
This database curates links between chemicals and genes. Its gene-to-gene pairs are inferred by rule, often only because both genes are linked to the same chemical, so the cited papers may not show a direct effect.

EPHB4 changes the state of PARP1 [PMID 32184358].
EPHB4 controls expression of KLK3; SRRT [PMID 30597193]; ZNF3 [PMID 30597193].
EPHB4 has its expression controlled by PPARA [PMID 19710929].
EPHB4 has its state changed by EFNB2.
EPHB4 is affected by (+)-catechin [PMID 24763279]; 17beta-estradiol [PMID 16705744]; 2-methylcholine [PMID 21179406]; Arsenic [PMID 25304211]; Dasatinib; FR900359 [PMID 37730182]; N(alpha)-methyl-L-tryptophan [PMID 31054353]; N-benzyloxycarbonyl-L-leucyl-L-leucyl-L-leucinal [PMID 31726078]; all-trans-retinoic acid [PMID 33167477]; benzo[a]pyrene [PMID 27901495]; bisphenol A [PMID 31601247]; cadmium dichloride [PMID 26472689, 33453195]; caffeine [PMID 35688186]; cisplatin [PMID 27392435]; cobalt dichloride [PMID 19320972]; cocaine [PMID 18000554]; copper(II) sulfate [PMID 19549813]; cyclosporin A [PMID 25562108]; enzacamene [PMID 30597193]; enzalutamide [PMID 32184358]; genistein [PMID 16705744]; gossypol [PMID 19825521]; lithocholic acid [PMID 21479221]; methylmercury chloride [PMID 28001369]; omacetaxine mepesuccinate [PMID 31726078].
EPHB4 is affected by paracetamol [PMID 22230336]; perfluorohexanesulfonic acid [PMID 25812627]; perfluorononanoic acid [PMID 25812627]; perfluorooctane-1-sulfonic acid [PMID 25812627, 34762985]; perfluorooctanoic acid [PMID 25812627, 26879310]; pirinixic acid [PMID 19710929]; ponatinib [PMID 19878872]; quercetin [PMID 20596804]; sodium arsenite [PMID 10910055, 16014739]; sunitinib [PMID 31533062]; temozolomide [PMID 31758290]; tert-butyl hydroperoxide [PMID 15336504]; testosterone enanthate [PMID 17440010]; zoledronic acid [PMID 19825521].
EPHB4 is in a complex with EFNB2.